MNXR163535: reaction in the MetaNetX namespace

Reaction: Isonicotinoylradical + NAD(+) = Isonicotinoyl-NAD adduct
Not balanced or not checked.
Compounds:
- Isonicotinoylradical (MNXM1100922; chebi:181409), C6H4NO, charge 0, SMILES O=[C]C1=CC=NC=C1
- NAD(+) (MNXM8; chebi:57540), C21H26N7O14P2, charge -1, SMILES NC(=O)C1=CC=C[N+]([C@@H]2O[C@H](COP(=O)([O-])OP(=O)([O-])OC[C@H]3O[C@@H](N4C=NC5=C4N=CN=C5N)[C@H](O)[C@@H]3O)[C@@H](O)[C@H]2O)=C1
- Isonicotinoyl-NAD adduct (MNXM1372318; keggC:C21759), C27H32N8O15P2, charge 0, SMILES NC(=O)C1=CN([C@@H]2O[C@H](COP(=O)(O)OP(=O)(O)OC[C@H]3O[C@@H](N4C=NC5=C4N=CN=C5N)[C@H](O)[C@@H]3O)[C@@H](O)[C@H]2O)C=CC1C(=O)C1=CC=NC=C1

The same reaction in each source database:
- KEGG R11907: Isonicotinoyl radical + NAD+ <=> Isonicotinoyl-NAD adduct
